Pathway: fatty acid biosynthesis
Organism: Thiobacillus denitrificans (strain ATCC 25259 / T1)

Class: Lipid metabolism

Member: Beta-ketoacyl-[acyl-carrier-protein] synthase III, gene fabH (Tbd_1551), UniProt Q3SIM4, EC 2.3.1.180
  malonyl-[ACP] + acetyl-CoA + H(+) = 3-oxobutanoyl-[ACP] + CO2 + CoA [RHEA:12080]
  Location: Cytoplasm
  Function: Catalyzes the condensation reaction of fatty acid synthesis by the addition to an acyl acceptor of two carbons from malonyl-ACP. Catalyzes the first condensation reaction which initiates fatty acid synthesis and may therefore play a role in governing the total rate of fatty acid production. Possesses both acetoacetyl-ACP synthase and acetyl transacylase activities. Its substrate specificity determines the biosynthesis of branched-chain and/or straight-chain of fatty acids.
  Evidence for the pathway: by sequence model
